beta-D-GalNAc-(1->4)-alpha-D-Gal-(1->3)-alpha-D-GalNAc-PP-Und (cpd47277) in ModelSEED biochemistry

formula C77H126N2O22P2, charge -2, mass 1493.79; SMILES CC(=O)N[C@H]1[C@H](O[C@@H]2[C@H](O)[C@@H](O)[C@@H](O[C@H]3[C@@H](O)[C@@H](CO)O[C@H](OP(=O)([O-])OP(=O)([O-])OC/C=C(/C)CC/C=C(/C)CC/C=C(/C)CC/C=C(/C)CC/C=C(/C)CC/C=C(/C)CC/C=C(/C)CC/C=C(/C)CC/C=C(\C)CC/C=C(\C)CCC=C(C)C)[C@@H]3NC(C)=O)O[C@@H]2CO)O[C@H](CO)[C@H](O)[C@@H]1O; InChIKey HZCBFFHKQKIJFE-YCUKRLJISA-L

Synonyms: N-acetyl-beta-D-galactosaminyl-(1->4)-alpha-D-galactosyl-(1->3)-N-acetyl-alpha-D-galactosaminyl-diphospho-ditrans,octacis-undecaprenol

MetaCyc CPD-24110

Formed in:
- UDP-GalNAc + alpha-D-Gal-(1->3)-alpha-D-GalNAc-PP-Und <=> UDP + H+ + beta-D-GalNAc-(1->4)-alpha-D-Gal-(1->3)-alpha-D-GalNAc-PP-Und (rxn59709)
Consumed in:
- UDP-D-galactopyranose + beta-D-GalNAc-(1->4)-alpha-D-Gal-(1->3)-alpha-D-GalNAc-PP-Und <=> UDP + H+ + beta-D-Gal-(1->3)-beta-D-GalNAc-(1->4)-alpha-D-Gal-(1->3)-alpha-D-GalNAc-PP-Und (rxn60470)